Soluble signalling proteins

Organism: Bacillus subtilis 168
Source: SubtiWiki functional category

Parent categories: Lifestyles > Exponential and early post-exponential lifestyles > Motility and chemotaxis > Signal transduction in motility and chemotaxis

Genes and their functions:
- cheA (BSU_16430): chemotactic signal modulator
   product: two-component sensor kinase
   reaction: autophosphorylation, phosphorylation of cheY and cheB [PMID 11553614]; ATP + protein L-histidine => ADP + protein N-phospho-L-histidine (according to UniProt)
   effectors: phosphorylation of cheA is stimulated by interaction with the complex of deaminated mcpC-cheD [PMID 22931217]; the kinase activity of cheA is activated by chemoreceptors bound to cheD [PMID 23226535]
   modification: autophosphorylation on a His residue
   localization: membrane (according to UniProt); localizes to the cell poles [PMID 21098025]
- cheB (BSU_16420): motility and chemotaxis
   product: MCP-glutamate methylesterase / two-component response regulator-like
   EC: 3.1.1.61
   reaction: [protein]-L-glutamate 5-O-methyl ester + H2O => H+ + L-glutamyl-[protein] + methanol (according to UniProt); H2O + L-glutaminyl-[protein] => L-glutamyl-[protein] + NH4+ (according to UniProt)
   modification: phosphorylated on a Asp residue by cheA [PMID 11553614]
   localization: cytoplasm (according to UniProt)
- cheC (BSU_16450): motility and chemotaxis
   product: cheY-P phosphatase
   reaction: cheY-P phosphatase; controls binding of cheD to chemoreceptors in response to the levels of cheY-P [PMID 23226535]
   effectors: interaction with cheD enhances phosphatase activity towards cheY-P [PMID 17908686]
- cheD (BSU_16460): motility and chemotaxis
   product: protein deaminase, cheC activity modulator
   EC: 3.5.1.44
   reaction: binds chemoreceptors and increases their ability to activate the kinase activity of cheA [PMID 23226535]; H2O + L-glutaminyl-[protein] => L-glutamyl-[protein] + NH4+ (according to UniProt); deaminates Gln-586, Gln-593, and Gln594 in mcpA [PMID 22931217]; deaminates Gln-609 in mcpC [PMID 22931217]
- cheR (BSU_22720): motility, chemotaxis
   product: MCPs methyltransferase
   EC: 2.1.1.80
   reaction: methylation of specific glutamate residues in the cytoplasmic domain of methyl-accepting chemotactic protein receptors (MCPRs); L-glutamyl-[protein] + S-adenosyl-L-methionine => [protein]-L-glutamate 5-O-methyl ester + S-adenosyl-L-homocysteine (according to UniProt)
- cheY (BSU_16330): modulation of flagellar switch bias
   product: two-component response regulator
   modification: phosphorylated by cheA on an Asp residue; dephosphorylated by cheC [PMID 23226535]
   localization: cytoplasm (according to UniProt)
